Regulon: glmS regulon
Species: Paenibacillus sp. JDR-2
Database: RegPrecise 3
Biological process: Amino sugar metabolism
Effector: Glucosamine-6-phosphate
Regulator family: RF00234
Regulog: glmS - Bacillales
Regulator type: RNA regulatory element
Size: 1 genes in 1 operons
Method: comparative genomics reconstruction; positions are relative to the first gene's start codon

Regulated operons:
Operon glmS
  Element: TCACGTTTTATAAGC... at -376 (score 67.6)
  glmS (Pjdr2_5628): Glucosamine--fructose-6-phosphate aminotransferase [isomerizing] (EC 2.6.1.16)
